Schematic presentation of the proposed involvement of signaling pathways in expression of P450s and extracellular lignin degrading enzyme system (LDS) in P
P450monooxygenases (P450ome) of the model white rot fungus Phanerochaete chrysosporium. Khajamohiddin Syed, et al. Crit Rev Microbiol. ;38(4):339-363. PMC3567848, Fig. 8

Schematic presentation of the proposed involvement of signaling pathways in expression of P450s and extracellular lignin degrading enzyme system (LDS) in P. chrysosporium. Expression of multiple individual components of the cAMP/MAPK pathways was observed in the defined liquid cultures (). Certain genes of the cAMP/MAPK pathways could be induced by different stimuli such as the physiological conditions (LN or HN conditions), natural substrates, and/or xenobiotic compounds. These pathway transducers initiate the downstream events which ultimately result in the expression of P450 or LDS system enzymes. Dashed arrows indicate multiple steps.

Automatic matches of the figure's words to Homo sapiens gene names (unchecked): TPK1, PRKAR1A, PRKAR1B, PRKACG, PRKACB, MAP2K4, PRKAR2B, PRKAR2A, MAP2K7, MAP2K5, PRKACA, MFAP1, MAP2K6, MAP2K3
